10-deacetylpaclitaxel
Homo sapiens, Comparative Toxicogenomics Database, MeSH C095360

10-deacetylpaclitaxel binds to protein:
- ABCB1 (PMID 29625142)

Effects on cell and tissue processes:
- 10-deacetylpaclitaxel results in increased negative regulation of cell population proliferation, in Mammary Glands, Human, Cell Line, Tumor (PMID 29625142)
- [Paclitaxel results in decreased response to antineoplastic agent] which results in decreased susceptibility to 10-deacetylpaclitaxel, in Mammary Glands, Human, Cell Line, Tumor (PMID 29625142)
